Regulator: ODC1
Type: protein
Organism: Homo sapiens
Identifier: P11926
Protein name: Ornithine decarboxylase

Targets:
- ODC1 up-regulates the quantity of putrescine (small molecule) by chemical modification. PMID 14617280
- ODC1 up-regulates the quantity of spermidine (small molecule) by chemical modification. PMID 14617280
- ODC1 up-regulates the quantity of spermine (small molecule) by chemical modification. PMID 14617280
- ODC1 down-regulates the quantity of L-ornithine (small molecule) by chemical modification. PMID 14617280